Olfr195 (MGI:MGI:3030029)
GO-CAM causal activity model. Organism: Mus musculus.

Annotated activities:
- Or5k3 acts causally upstream of or within sensory perception of smell [PMID 14611657]
- Or5k3 acts causally upstream of or within G protein-coupled receptor signaling pathway [PMID 14611657]
- Or5k3 has olfactory receptor activity [PMID 14611657]
Other statements:
- Or5k3 (located in membrane) [PMID 14611657]